Organism: Homo sapiens

Subunits:
Set1/Ash2 histone methyltransferase complex subunit ASH2 (ASH2L, UniProt Q9UBL3). Component of the Set1/Ash2 histone methyltransferase (HMT) complex, a complex that specifically methylates 'Lys-4' of histone H3, but not if the neighboring 'Lys-9' residue is already methylated. As part of the MLL1/MLL complex it is involved in methylation and dimethylation at 'Lys-4' of histone H3. May function as a transcriptional regulator. May play a role in hematopoiesis.
Cyclin-Y (CCNY, UniProt Q8ND76). Positive regulatory subunit of the cyclin-dependent kinases CDK14/PFTK1 and CDK16. Acts as a cell-cycle regulator of Wnt signaling pathway during G2/M phase by recruiting CDK14/PFTK1 to the plasma membrane and promoting phosphorylation of LRP6, leading to the activation of the Wnt signaling pathway. Recruits CDK16 to the plasma membrane. Isoform 3 might play a role in the activation of MYC-mediated transcription.
Retinoblastoma-binding protein 5 (RBBP5, UniProt Q15291). In embryonic stem (ES) cells, plays a crucial role in the differentiation potential, particularly along the neural lineage, regulating gene induction and H3 'Lys-4' methylation at key developmental loci, including that mediated by retinoic acid (By similarity). As part of the MLL1/MLL complex, involved in mono-, di- and trimethylation at 'Lys-4' of histone H3. Histone H3 'Lys-4' methylation represents a specific tag for epigenetic transcriptional activation.
Histone-lysine N-methyltransferase SETD1B (SETD1B, UniProt Q9UPS6), EC 2.1.1.43. Histone methyltransferase that specifically methylates 'Lys-4' of histone H3, when part of the SET1 histone methyltransferase (HMT) complex, but not if the neighboring 'Lys-9' residue is already methylated. H3 'Lys-4' methylation represents a specific tag for epigenetic transcriptional activation. The non-overalpping localization with SETD1A suggests that SETD1A and SETD1B make non-redundant contributions to the epigenetic control of chromatin structure and gene expression. Specifically tri-methylates 'Lys-4' of histone H3 in vitro.
WD repeat-containing protein 5 (WDR5, UniProt P61964). Contributes to histone modification. May position the N-terminus of histone H3 for efficient trimethylation at 'Lys-4'. As part of the MLL1/MLL complex it is involved in methylation and dimethylation at 'Lys-4' of histone H3. H3 'Lys-4' methylation represents a specific tag for epigenetic transcriptional activation. As part of the NSL complex it may be involved in acetylation of nucleosomal histone H4 on several lysine residues. May regulate osteoblasts differentiation.
WD repeat-containing protein 82 (WDR82, UniProt Q6UXN9). Regulatory component of the SET1 complex implicated in the tethering of this complex to transcriptional start sites of active genes. Facilitates histone H3 'Lys-4' methylation via recruitment of the SETD1A or SETD1B to the 'Ser-5' phosphorylated C-terminal domain (CTD) of RNA polymerase II large subunit (POLR2A). Component of PTW/PP1 phosphatase complex, which plays a role in the control of chromatin structure and cell cycle progression during the transition from mitosis into interphase.

Enzyme or complex: Set1B complex